Caption: Aliphatic glucosinolates’ side chain is methionine derived which is synthesized by the formation of cysteine from 3-PG4 with serine as an intermediate. Within this pathway, the intermediate methionine can allosterically regulate the enzyme PGDH which controls the entry point to the phosphorylated pathway of serine biosynthesis. Methionine also produces S-adenosylmethionine which serves as precursor to both ethylene and polyamines biosynthesis. Methionine gives rise to various glucosinolates, of which some have been observed to be catabolized to cysteine in low sulfur concentrations.
Paper: The ease and complexity of identifying and using specialized metabolites for crop engineering. Anna Jo Muhich, et al. Emerg Top Life Sci. 2022 Apr 13;6(2):153-162. PMC9023015, F2
Pathway figure: Simplified aliphatic glucosinolate pathway connectedness to other biochemical and signaling pathways
